Pathway figure: Proposed model depicting the molecular mechanism by which Serelaxin activates Notch signaling pathway to inhibit TGFBeta-induced SMAD2/3 phosphorylation to restore the RXFP1 expression via histone modifications
Paper: Serelaxin alleviates cardiac fibrosis through inhibiting endothelial-to-mesenchymal transition via RXFP1. Tim Wilhelmi, et al. Theranostics. 2020;10(9):3905-3924. PMC7086357, F8
Automatic matches of the figure's words to Homo sapiens gene names (unchecked): TGFB1, RXFP1, SMAD2, SMAD3
Automatic matches of the figure's words to Mus musculus gene names (unchecked): Tgfb1, Rxfp1, Smad2, Smad3

Caption: A proposed model depicting the molecular mechanism by which Serelaxin activates Notch signaling pathway to inhibit TGFβ-induced SMAD2/3 phosphorylation to restore the RXFP1 expression via histone modifications.
